MNXR190924: Digalside hs intracellular transport

Reaction: Digalactosylceramide (MNXM1104229) [side 1] = Digalactosylceramide (MNXM1104229) [side 2]
Mass and charge balanced. Transport between compartments.
Compounds:
- Digalactosylceramide (MNXM1104229; biggM:digalside_hs), C31H56NO13*, charge 0, SMILES [*]C(=O)N[C@@H](CO[C@@H]1O[C@H](CO)[C@H](O[C@H]2O[C@H](CO)[C@H](O)[C@H](O)[C@H]2O)[C@H](O)[C@H]1O)[C@H](O)/C=C/CCCCCCCCCCCCC

The same reaction in each source database:
- BiGG DIGALSIDEtg (Digalside hs intracellular transport): Digalactosylceramide [Golgi] = Digalactosylceramide [cytosol]
- BiGG DIGALSIDEtl (Digalside hs intracellular transport): Digalactosylceramide [lysosome] = Digalactosylceramide [cytosol]
